# Trim59 (tripartite motif-containing 59)

Organism: Mus musculus
Source: UbiBrowser, known E3 ligase substrates

E3 family: RING

Substrates (1):
- Abhd5 (abhydrolase domain containing 5): Mechanistic investigations revealed that TRIM59 physically interacts with abhydrolase domain containing 5 (ABHD5) and directly induced the ubiquitination of ABHD5 and led to its proteasome-dependent degradation; PMID 32867817
